A KEGG ortholog group

Functional classification:
KEGG Orthology (KO) > Brite Hierarchies > Protein families: signaling and cellular processes > Secretion system
Secretion system > Type VII secretion system > ESX secretion system protein

Name of this ortholog: ESX secretion-associated protein EspK
KEGG ortholog K27101
Symbol: espK

Genes in model organisms:
Mycobacterium tuberculosis H37Rv: espK

References:
Bitter W et al. Systematic genetic nomenclature for type VII secretion systems. PLoS Pathog 5:e1000507 (2009) doi:10.1371/journal.ppat.1000507
McLaughlin B et al. A mycobacterium ESX-1-secreted virulence factor with unique requirements for export. PLoS Pathog 3:e105 (2007) doi:10.1371/journal.ppat.0030105
